RBL1/2 (retinoblastoma-like homologs)
Signalling relations curated in SPIKE. Organism: Homo sapiens.

- Family with members: RBL1, RBL2